Selenocysteinyl-tRNA(Sec) biosynthesis in Chromohalobacter israelensis (strain ATCC BAA-138 / DSM 3043 / CIP 106854 / NCIMB 13768 / 1H11) (Chromohalobacter salexigens)

Class: Aminoacyl-tRNA biosynthesis

Sub-pathway: L-seryl-tRNA(Sec) from L-serine and tRNA(Sec)
Step 1 of 1: Serine--tRNA ligase, gene serS (Csal_2315), UniProt Q1QV43, EC 6.1.1.11
  tRNA(Ser) + L-serine + ATP = L-seryl-tRNA(Ser) + AMP + diphosphate + H(+) [RHEA:12292]
  tRNA(Sec) + L-serine + ATP = L-seryl-tRNA(Sec) + AMP + diphosphate + H(+) [RHEA:42580]
  Location: Cytoplasm
  Function: Catalyzes the attachment of serine to tRNA(Ser). Is also able to aminoacylate tRNA(Sec) with serine, to form the misacylated tRNA L-seryl-tRNA(Sec), which will be further converted into selenocysteinyl-tRNA(Sec).
  Evidence for the pathway: by sequence model
